Relations of Homo sapiens YARS2 in KEGG, through Pathway Commons
These relations were computed from reaction records, so a cited paper may support only one of the underlying steps.

YARS2 catalyses a step that follows the step catalysed by PAH [PMID 3298976]; TAT; TH.
YARS2 catalyses a step that precedes the step catalysed by ACSL4; ACSM5; ACSS2; ADK; ADPGK; ASNS; ASS1; CARNS1; DCK; FBP1; GMPS; HLCS; LIPT1; NADSYN1; NME1; NME1-NME2; NME2; NME3; NME4; NME5; NME6; NME7; NT5C; PAPSS2; PKLR.
YARS2 catalyses a step that precedes the step catalysed by PKM; PPCS; SEPHS1; SLC27A5.